hmgcra (ZFIN:ZDB-GENE-040401-2)
Organism: Danio rerio
Type: Gene Ontology causal activity model

Annotated activities:
- hmgcra acts causally upstream of or within skeletal muscle tissue development [PMID 17992259]